A KEGG ortholog group

Reactions catalysed:
* Phenylpyruvate <=> Phenylacetaldehyde + CO2 (R01377)

Pathways:
* Phenylalanine metabolism (map00360)
* Metabolic pathways (map01100)

This ortholog is phenylpyruvate decarboxylase.
KEGG ortholog K12732
Symbol: ARO10
EC: 4.1.1.-

Genes in model organisms:
* Saccharomyces cerevisiae (budding yeast): ARO10

Cross-references:
* COG: COG3961

References:
* Hwang JY et al. Simultaneous synthesis of 2-phenylethanol and L-homophenylalanine using aromatic transaminase with yeast Ehrlich pathway. Biotechnol Bioeng 102:1323-9 (2009) PMID:19016485
